Organism: Homo sapiens
Source: miRTarBase
Content: experimentally tested microRNA to target interactions; genes are those of the organism named

Weak evidence from HITS-CLIP, PMID 19536157 (6):
ASB11, BTNL3, FMNL2, PANK3, SH2D5, SOX17

Weak evidence from HITS-CLIP, PMID 23313552 (5):
ALPI, IL6ST, MAST3, PRY, PRY2

Weak evidence from HITS-CLIP, PMID 23824327 (11):
- LIMCH1 (LIM and calponin homology domains 1)
- LHFPL2 (LHFPL tetraspan subfamily member 2)
- A1CF (APOBEC1 complementation factor)
- APPL1 (adaptor protein, phosphotyrosine interacting with PH domain and leucine zipper 1)
- DCP2 (decapping mRNA 2)
- POLA2 (DNA polymerase alpha 2, accessory subunit)
- MAPK14 (mitogen-activated protein kinase 14)
- GABRB2 (gamma-aminobutyric acid type A receptor subunit beta2)
- LPP (LIM domain containing preferred translocation partner in lipoma)
- POT1 (protection of telomeres 1)
- SMAD6 (SMAD family member 6)

Weak evidence from HITS-CLIP, PMID 28735896 (2):
TTF2, FBXW8

Weak evidence from PAR-CLIP, PMID 20371350 (4):
CCNG1, SLC25A44, YTHDF1, ZXDA

Weak evidence from PAR-CLIP, PMID 21572407 (6):
- XIAP (X-linked inhibitor of apoptosis)
- CTTNBP2NL (CTTNBP2 N-terminal like)
- RAB5C (RAB5C, member RAS oncogene family)
- TMEM101 (transmembrane protein 101)
- USP13 (ubiquitin specific peptidase 13)
- ZCCHC2 (zinc finger CCHC-type containing 2)

Weak evidence from PAR-CLIP, PMID 22012620 (2):
FAT3, AKAP17A

Weak evidence from PAR-CLIP, PMID 22100165 (7):
- AKR7A2 (aldo-keto reductase family 7 member A2)
- COCH (cochlin)
- NUP42 (nucleoporin 42)
- PLSCR1 (phospholipid scramblase 1)
- TEX261 (testis expressed 261)
- TMEM9B (TMEM9 domain family member B)
- USP37 (ubiquitin specific peptidase 37)

Weak evidence from PAR-CLIP, PMID 23446348 (4):
- POLR2F (RNA polymerase II, I and III subunit F)
- TUBG1 (tubulin gamma 1)
- CA12 (carbonic anhydrase 12)
- TRMO (tRNA methyltransferase O)

Weak evidence from PAR-CLIP, PMID 23592263 (6):
- ATXN7L3B (ataxin 7 like 3B)
- SPAM1 (sperm adhesion molecule 1)
- PEX26 (peroxisomal biogenesis factor 26)
- ZFP1 (ZFP1 zinc finger protein)
- TSC22D2 (TSC22 domain family member 2)
- DCAF7 (DDB1 and CUL4 associated factor 7)

Weak evidence from PAR-CLIP, PMID 24398324 (2):
TJAP1, LRIG2

Weak evidence from PAR-CLIP, PMID 26701625 (4):
- NIBAN2 (niban apoptosis regulator 2)
- FIBCD1 (fibrinogen C domain containing 1)
- ELFN2 (extracellular leucine rich repeat and fibronectin type III domain containing 2)
- NPM1 (nucleophosmin 1)

Weak evidence from PAR-CLIP, PMID 27292025 (2):
- ERGIC1 (endoplasmic reticulum-golgi intermediate compartment 1)
- POTED (POTE ankyrin domain family member D)

microRNA: hsa-miR-6820-3p
